Curated chemical-gene interactions, Comparative Toxicogenomics Database (part 3 of 5)
Organism: Rattus norvegicus

- Quercetin inhibits the reaction [the compound results in increased expression of JAK2 mRNA] (PMID 35876585)
- [the compound co-treated with pyrazolanthrone] results in decreased phosphorylation of JUN protein (PMID 34794910)
- diallyl tetrasulfide inhibits the reaction [the compound results in decreased phosphorylation of JUN protein] (PMID 34794910)
- pyrazolanthrone inhibits the reaction [the compound results in increased phosphorylation of JUN protein] (PMID 35512476)
- [the compound co-treated with decamethrin co-treated with fenvalerate co-treated with cyhalothrin co-treated with Allethrins] results in decreased expression of KBTBD8 protein (PMID 34896426)
- [the compound co-treated with decamethrin co-treated with fenvalerate co-treated with cyhalothrin co-treated with Allethrins] results in decreased expression of KCNA5 protein (PMID 34896426)
- [the compound co-treated with decamethrin co-treated with fenvalerate co-treated with cyhalothrin co-treated with Allethrins] results in decreased expression of KCNB2 protein (PMID 34896426)
- [the compound co-treated with decamethrin co-treated with fenvalerate co-treated with cyhalothrin co-treated with Allethrins] results in decreased expression of KCNH3 protein (PMID 34896426)
- [the compound co-treated with decamethrin co-treated with fenvalerate co-treated with cyhalothrin co-treated with Allethrins] results in decreased expression of KCNT1 protein (PMID 34896426)
- [the compound co-treated with decamethrin co-treated with fenvalerate co-treated with cyhalothrin co-treated with Allethrins] results in decreased expression of KDM3A protein (PMID 34896426)
- [the compound co-treated with decamethrin co-treated with fenvalerate co-treated with cyhalothrin co-treated with Allethrins] affects the expression of KISS1 protein (PMID 34896426)
- [the compound co-treated with emamectin benzoate] results in increased expression of KISS1 mRNA (PMID 37984602)
- [the compound co-treated with emamectin benzoate] results in increased expression of KISS1 protein (PMID 37984602)
- [fenvalerate co-treated with Allethrins co-treated with the compound co-treated with decamethrin co-treated with cyhalothrin] results in increased expression of KISS1 protein (PMID 36053783)
- [the compound co-treated with emamectin benzoate] results in increased expression of KISS1R mRNA (PMID 37984602)
- [the compound co-treated with emamectin benzoate] results in increased expression of KISS1R protein (PMID 37984602)
- [Allethrins co-treated with cyhalothrin co-treated with the compound co-treated with decamethrin co-treated with fenvalerate] results in decreased expression of KITLG mRNA (PMID 33051911)
- [the compound co-treated with decamethrin co-treated with fenvalerate co-treated with cyhalothrin co-treated with Allethrins] affects the expression of KITLG mRNA (PMID 34896426)
- [the compound co-treated with decamethrin co-treated with fenvalerate co-treated with cyhalothrin co-treated with Allethrins] results in increased expression of KITLG mRNA (PMID 33396045)
- [the compound co-treated with decamethrin co-treated with fenvalerate co-treated with cyhalothrin co-treated with Allethrins] results in decreased expression of KLF4 mRNA (PMID 33396045)
- [the compound co-treated with decamethrin co-treated with fenvalerate co-treated with cyhalothrin co-treated with Allethrins] results in decreased expression of L3MBTL2 protein (PMID 34896426)
- [the compound co-treated with decamethrin co-treated with fenvalerate co-treated with cyhalothrin co-treated with Allethrins] results in decreased expression of LCT protein (PMID 34896426)
- [the compound co-treated with decamethrin co-treated with fenvalerate co-treated with cyhalothrin co-treated with Allethrins] results in decreased expression of LEF1 protein (PMID 34896426)
- [the compound co-treated with decamethrin co-treated with fenvalerate co-treated with cyhalothrin co-treated with Allethrins] results in decreased expression of LEPR protein (PMID 34896426)
- [the compound co-treated with decamethrin co-treated with fenvalerate co-treated with cyhalothrin co-treated with Allethrins] results in decreased expression of LHB protein (PMID 34896426)
- [fenvalerate co-treated with Allethrins co-treated with the compound co-treated with decamethrin co-treated with cyhalothrin] results in decreased expression of LHB protein (PMID 36053783)
- Vitamin E inhibits the reaction [the compound results in decreased expression of LHB protein] (PMID 24759048)
- [Allethrins co-treated with cyhalothrin co-treated with the compound co-treated with decamethrin co-treated with fenvalerate] affects the expression of LHCGR mRNA (PMID 33051911)
- [the compound co-treated with decamethrin co-treated with fenvalerate co-treated with cyhalothrin co-treated with Allethrins] results in decreased expression of LHCGR mRNA (PMID 34896426)
- [the compound co-treated with decamethrin co-treated with fenvalerate co-treated with cyhalothrin co-treated with Allethrins] results in increased expression of LHCGR mRNA (PMID 33396045)
- [fenvalerate co-treated with Allethrins co-treated with the compound co-treated with decamethrin co-treated with cyhalothrin] results in decreased expression of LHR mRNA (PMID 36053783)
- [the compound co-treated with decamethrin co-treated with fenvalerate co-treated with cyhalothrin co-treated with Allethrins] results in decreased expression of LPAR3 protein (PMID 34896426)
- [the compound co-treated with decamethrin co-treated with fenvalerate co-treated with cyhalothrin co-treated with Allethrins] results in decreased expression of LPP protein (PMID 34896426)
- [the compound co-treated with decamethrin co-treated with fenvalerate co-treated with cyhalothrin co-treated with Allethrins] results in decreased expression of LRRC8C protein (PMID 34896426)
- [the compound co-treated with decamethrin co-treated with fenvalerate co-treated with cyhalothrin co-treated with Allethrins] results in decreased expression of LTBP2 protein (PMID 34896426)
- [the compound co-treated with decamethrin co-treated with fenvalerate co-treated with cyhalothrin co-treated with Allethrins] results in decreased expression of MAGI2 protein (PMID 34896426)
- [the compound co-treated with decamethrin co-treated with fenvalerate co-treated with cyhalothrin co-treated with Allethrins] results in increased expression of MAMDC4 protein (PMID 34896426)
- [the compound co-treated with decamethrin co-treated with fenvalerate co-treated with cyhalothrin co-treated with Allethrins] results in decreased expression of MAN1B1 protein (PMID 34896426)
- [the compound co-treated with decamethrin co-treated with fenvalerate co-treated with cyhalothrin co-treated with Allethrins] results in decreased expression of MAN2C1 protein (PMID 34896426)
- Chlorpyrifos promotes the reaction [the compound results in decreased activity of MAOA protein] (PMID 32006337)
- Chlorpyrifos promotes the reaction [the compound results in decreased expression of MAOA mRNA] (PMID 32006337)
- the compound promotes the reaction [Chlorpyrifos results in decreased activity of MAOA protein] (PMID 32006337)
- the compound promotes the reaction [Chlorpyrifos results in decreased expression of MAOA mRNA] (PMID 32006337)
- [the compound co-treated with decamethrin co-treated with fenvalerate co-treated with cyhalothrin co-treated with Allethrins] results in decreased expression of MAP3K1 protein (PMID 34896426)
- Quercetin inhibits the reaction [the compound results in increased expression of MAPK14 mRNA] (PMID 35876585)
- Acetylcysteine inhibits the reaction [the compound results in increased phosphorylation of MAPK8 protein] (PMID 35512476)
- [the compound co-treated with pyrazolanthrone] results in decreased phosphorylation of MAPK8 protein (PMID 34794910)
- diallyl tetrasulfide inhibits the reaction [the compound results in decreased phosphorylation of MAPK8 protein] (PMID 34794910)
- pyrazolanthrone inhibits the reaction [the compound results in increased phosphorylation of MAPK8 protein] (PMID 35512476)
- Minocycline inhibits the reaction [the compound results in increased expression of MAPKAPK5 protein] (PMID 21561882)
- [the compound co-treated with decamethrin co-treated with fenvalerate co-treated with cyhalothrin co-treated with Allethrins] results in decreased expression of MARK1 protein (PMID 34896426)
- [the compound co-treated with decamethrin co-treated with fenvalerate co-treated with cyhalothrin co-treated with Allethrins] results in decreased expression of MAST1 protein (PMID 34896426)
- [the compound co-treated with decamethrin co-treated with fenvalerate co-treated with cyhalothrin co-treated with Allethrins] results in decreased expression of MCM9 protein (PMID 34896426)
- [the compound co-treated with decamethrin co-treated with fenvalerate co-treated with cyhalothrin co-treated with Allethrins] results in decreased expression of MCMDC2 protein (PMID 34896426)
- [the compound co-treated with decamethrin co-treated with fenvalerate co-treated with cyhalothrin co-treated with Allethrins] affects the expression of MDGA2 protein (PMID 34896426)
- [the compound co-treated with decamethrin co-treated with fenvalerate co-treated with cyhalothrin co-treated with Allethrins] results in decreased expression of MED23 protein (PMID 34896426)
- MIR140 mRNA affects the reaction [the compound results in decreased expression of STAR protein] (PMID 34794910)
- MIR21 promotes the reaction [the compound results in decreased expression of NOTCH2 protein] (PMID 35512476)
- [the compound co-treated with decamethrin co-treated with fenvalerate co-treated with cyhalothrin co-treated with Allethrins] results in decreased expression of MLEC protein (PMID 34896426)
- [the compound co-treated with decamethrin co-treated with fenvalerate co-treated with cyhalothrin co-treated with Allethrins] results in decreased expression of MMEL1 protein (PMID 34896426)
- [the compound co-treated with decamethrin co-treated with fenvalerate co-treated with cyhalothrin co-treated with Allethrins] results in decreased expression of MRC2 protein (PMID 34896426)
- [the compound co-treated with decamethrin co-treated with fenvalerate co-treated with cyhalothrin co-treated with Allethrins] results in decreased expression of MYLIP protein (PMID 34896426)
- [the compound co-treated with decamethrin co-treated with fenvalerate co-treated with cyhalothrin co-treated with Allethrins] results in decreased expression of MYO1A protein (PMID 34896426)
- [the compound co-treated with decamethrin co-treated with fenvalerate co-treated with cyhalothrin co-treated with Allethrins] results in increased expression of NBR1 protein (PMID 34896426)
- [Allethrins co-treated with cyhalothrin co-treated with the compound co-treated with decamethrin co-treated with fenvalerate] results in decreased expression of NCOA7 mRNA (PMID 33051911)
- [the compound co-treated with decamethrin co-treated with fenvalerate co-treated with cyhalothrin co-treated with Allethrins] results in decreased expression of NCOA7 mRNA (PMID 33396045, 34896426)
- [fenvalerate co-treated with Allethrins co-treated with the compound co-treated with decamethrin co-treated with cyhalothrin] results in decreased expression of NCOA7 mRNA (PMID 36053783)
- [the compound co-treated with decamethrin co-treated with fenvalerate co-treated with cyhalothrin co-treated with Allethrins] affects the expression of NFE2L2 mRNA (PMID 34896426)
- [the compound co-treated with decamethrin co-treated with fenvalerate co-treated with cyhalothrin co-treated with Allethrins] results in decreased expression of NFE2L2 mRNA (PMID 33396045)
- Quercetin inhibits the reaction [the compound results in decreased expression of NFE2L2 mRNA] (PMID 35876585)
- Quercetin inhibits the reaction [the compound results in increased expression of NFKB1 mRNA] (PMID 35876585)
- [the compound co-treated with decamethrin co-treated with fenvalerate co-treated with cyhalothrin co-treated with Allethrins] results in decreased expression of NLK protein (PMID 34896426)
- [the compound co-treated with decamethrin co-treated with fenvalerate co-treated with cyhalothrin co-treated with Allethrins] results in decreased expression of NOC4L protein (PMID 34896426)
- Acetylcysteine inhibits the reaction [the compound results in increased expression of NOS2 mRNA] (PMID 23900960)
- Quercetin inhibits the reaction [the compound results in increased expression of NOS2 mRNA] (PMID 35876585)
- [the compound co-treated with decamethrin co-treated with fenvalerate co-treated with cyhalothrin co-treated with Allethrins] results in decreased expression of NPL protein (PMID 34896426)
- [the compound co-treated with decamethrin co-treated with fenvalerate co-treated with cyhalothrin co-treated with Allethrins] results in decreased expression of NPR2 protein (PMID 34896426)
- [the compound co-treated with decamethrin co-treated with fenvalerate co-treated with cyhalothrin co-treated with Allethrins] affects the expression of NQO1 mRNA (PMID 34896426)
- [the compound co-treated with decamethrin co-treated with fenvalerate co-treated with cyhalothrin co-treated with Allethrins] results in decreased expression of NQO1 mRNA (PMID 33396045)
- [fenvalerate co-treated with Allethrins co-treated with the compound co-treated with decamethrin co-treated with cyhalothrin] results in decreased expression of NQO1 mRNA (PMID 36053783)
- [Allethrins co-treated with cyhalothrin co-treated with the compound co-treated with decamethrin co-treated with fenvalerate] results in decreased expression of NR0B1 mRNA (PMID 33051911)
- [the compound co-treated with decamethrin co-treated with fenvalerate co-treated with cyhalothrin co-treated with Allethrins] results in decreased expression of NR0B1 mRNA (PMID 34896426)
- [the compound co-treated with decamethrin co-treated with fenvalerate co-treated with cyhalothrin co-treated with Allethrins] results in increased expression of NR0B1 mRNA (PMID 33396045)
- the compound binds to and results in increased activity of NR1I2 protein (PMID 31538121)
- [the compound co-treated with decamethrin co-treated with fenvalerate co-treated with cyhalothrin co-treated with Allethrins] results in decreased expression of NR3C2 protein (PMID 34896426)
- [the compound co-treated with decamethrin co-treated with fenvalerate co-treated with cyhalothrin co-treated with Allethrins] affects the expression of NR5A1 mRNA (PMID 33396045)
- [the compound co-treated with decamethrin co-treated with fenvalerate co-treated with cyhalothrin co-treated with Allethrins] results in decreased expression of NRXN2 protein (PMID 34896426)
- [the compound co-treated with decamethrin co-treated with fenvalerate co-treated with cyhalothrin co-treated with Allethrins] results in increased expression of OAS3 protein (PMID 34896426)
- [the compound co-treated with decamethrin co-treated with fenvalerate co-treated with cyhalothrin co-treated with Allethrins] results in decreased expression of ODF2 protein (PMID 34896426)
- [the compound co-treated with decamethrin co-treated with fenvalerate co-treated with cyhalothrin co-treated with Allethrins] results in decreased expression of OR6A2 protein (PMID 34896426)
- [the compound co-treated with decamethrin co-treated with fenvalerate co-treated with cyhalothrin co-treated with Allethrins] results in decreased expression of ORC4 protein (PMID 34896426)
- [Allethrins co-treated with cyhalothrin co-treated with the compound co-treated with decamethrin co-treated with fenvalerate] results in decreased expression of OVOL1 mRNA (PMID 33051911)
- [the compound co-treated with decamethrin co-treated with fenvalerate co-treated with cyhalothrin co-treated with Allethrins] affects the expression of OVOL1 mRNA (PMID 34896426)
- [the compound co-treated with decamethrin co-treated with fenvalerate co-treated with cyhalothrin co-treated with Allethrins] results in decreased expression of OVOL1 mRNA (PMID 33396045)
- [the compound co-treated with decamethrin co-treated with fenvalerate co-treated with cyhalothrin co-treated with Allethrins] affects the expression of PACS1 protein (PMID 34896426)
- [the compound co-treated with decamethrin co-treated with fenvalerate co-treated with cyhalothrin co-treated with Allethrins] results in decreased expression of PAF1 protein (PMID 34896426)
- Minocycline inhibits the reaction [the compound results in decreased expression of PAFAH1B2 protein] (PMID 21561882)
- [the compound co-treated with decamethrin co-treated with fenvalerate co-treated with cyhalothrin co-treated with Allethrins] results in decreased expression of PALM protein (PMID 34896426)
- [Allethrins co-treated with cyhalothrin co-treated with the compound co-treated with decamethrin co-treated with fenvalerate] affects the expression of PCNA mRNA (PMID 33051911)
- [the compound co-treated with decamethrin co-treated with fenvalerate co-treated with cyhalothrin co-treated with Allethrins] results in decreased expression of PCNA mRNA (PMID 33396045)
- [the compound co-treated with decamethrin co-treated with fenvalerate co-treated with cyhalothrin co-treated with Allethrins] results in increased expression of PCNA mRNA (PMID 34896426)
- [fenvalerate co-treated with Allethrins co-treated with the compound co-treated with decamethrin co-treated with cyhalothrin] results in decreased expression of PCNA mRNA (PMID 36053783)
- [Allethrins co-treated with cyhalothrin co-treated with the compound co-treated with decamethrin co-treated with fenvalerate] results in decreased expression of PDE4B mRNA (PMID 33051911)
- [the compound co-treated with decamethrin co-treated with fenvalerate co-treated with cyhalothrin co-treated with Allethrins] results in decreased expression of PDE4B mRNA (PMID 33396045)
- [the compound co-treated with decamethrin co-treated with fenvalerate co-treated with cyhalothrin co-treated with Allethrins] results in decreased expression of PDS5A protein (PMID 34896426)
- [the compound co-treated with decamethrin co-treated with fenvalerate co-treated with cyhalothrin co-treated with Allethrins] results in decreased expression of PELP1 protein (PMID 34896426)
- [the compound co-treated with decamethrin co-treated with fenvalerate co-treated with cyhalothrin co-treated with Allethrins] affects the expression of PEX6 protein (PMID 34896426)
- [the compound co-treated with decamethrin co-treated with fenvalerate co-treated with cyhalothrin co-treated with Allethrins] results in decreased expression of PGAP1 protein (PMID 34896426)
- [the compound co-treated with decamethrin co-treated with fenvalerate co-treated with cyhalothrin co-treated with Allethrins] results in decreased expression of PHACTR1 protein (PMID 34896426)
- [the compound co-treated with decamethrin co-treated with fenvalerate co-treated with cyhalothrin co-treated with Allethrins] results in decreased expression of PIK3CA protein (PMID 34896426)
- [the compound co-treated with decamethrin co-treated with fenvalerate co-treated with cyhalothrin co-treated with Allethrins] results in decreased expression of PIK3CB protein (PMID 34896426)
- [the compound co-treated with decamethrin co-treated with fenvalerate co-treated with cyhalothrin co-treated with Allethrins] results in decreased expression of PIP5K1A protein (PMID 34896426)
- [the compound co-treated with decamethrin co-treated with fenvalerate co-treated with cyhalothrin co-treated with Allethrins] results in decreased expression of PLCB2 protein (PMID 34896426)
- [the compound co-treated with decamethrin co-treated with fenvalerate co-treated with cyhalothrin co-treated with Allethrins] results in decreased expression of PLD1 protein (PMID 34896426)
- [the compound co-treated with decamethrin co-treated with fenvalerate co-treated with cyhalothrin co-treated with Allethrins] results in decreased expression of PLK3 protein (PMID 34896426)
- [the compound co-treated with decamethrin co-treated with fenvalerate co-treated with cyhalothrin co-treated with Allethrins] results in decreased expression of PLOD3 protein (PMID 34896426)
- [the compound co-treated with decamethrin co-treated with fenvalerate co-treated with cyhalothrin co-treated with Allethrins] results in decreased expression of PNLIP protein (PMID 34896426)
- [the compound co-treated with decamethrin co-treated with fenvalerate co-treated with cyhalothrin co-treated with Allethrins] results in decreased expression of PPFIA4 protein (PMID 34896426)
- [the compound co-treated with decamethrin co-treated with fenvalerate co-treated with cyhalothrin co-treated with Allethrins] affects the expression of PPIG protein (PMID 34896426)
- [the compound co-treated with decamethrin co-treated with fenvalerate co-treated with cyhalothrin co-treated with Allethrins] affects the expression of PRKAR1B protein (PMID 34896426)
- [the compound co-treated with decamethrin co-treated with fenvalerate co-treated with cyhalothrin co-treated with Allethrins] affects the expression of PRL protein (PMID 34896426)
- [Allethrins co-treated with cyhalothrin co-treated with the compound co-treated with decamethrin co-treated with fenvalerate] results in decreased expression of PRM1 mRNA (PMID 33051911)
- [the compound co-treated with decamethrin co-treated with fenvalerate co-treated with cyhalothrin co-treated with Allethrins] affects the expression of PRM1 mRNA (PMID 33396045)
- [the compound co-treated with decamethrin co-treated with fenvalerate co-treated with cyhalothrin co-treated with Allethrins] results in decreased expression of PRM1 mRNA (PMID 34896426)
- [the compound co-treated with decamethrin co-treated with fenvalerate co-treated with cyhalothrin co-treated with Allethrins] affects the expression of PRM2 mRNA (PMID 34896426)
- [the compound co-treated with decamethrin co-treated with fenvalerate co-treated with cyhalothrin co-treated with Allethrins] results in decreased expression of PRM2 mRNA (PMID 33396045)
- [the compound co-treated with decamethrin co-treated with fenvalerate co-treated with cyhalothrin co-treated with Allethrins] results in decreased expression of PSMD2 protein (PMID 34896426)
- [the compound co-treated with decamethrin co-treated with fenvalerate co-treated with cyhalothrin co-treated with Allethrins] results in decreased expression of PTDSS2 protein (PMID 34896426)
- [the compound co-treated with decamethrin co-treated with fenvalerate co-treated with cyhalothrin co-treated with Allethrins] results in increased expression of PTGS1 protein (PMID 34896426)
- [the compound co-treated with decamethrin co-treated with fenvalerate co-treated with cyhalothrin co-treated with Allethrins] results in decreased expression of PTPRS protein (PMID 34896426)
- [Allethrins co-treated with cyhalothrin co-treated with the compound co-treated with decamethrin co-treated with fenvalerate] results in decreased expression of PYGO2 mRNA (PMID 33051911)
- [the compound co-treated with decamethrin co-treated with fenvalerate co-treated with cyhalothrin co-treated with Allethrins] results in decreased expression of PYGO2 mRNA (PMID 33396045)
- [the compound co-treated with decamethrin co-treated with fenvalerate co-treated with cyhalothrin co-treated with Allethrins] results in decreased expression of RAPGEF2 protein (PMID 34896426)
- [the compound co-treated with decamethrin co-treated with fenvalerate co-treated with cyhalothrin co-treated with Allethrins] results in increased expression of RBCK1 protein (PMID 34896426)
- [the compound co-treated with decamethrin co-treated with fenvalerate co-treated with cyhalothrin co-treated with Allethrins] results in decreased expression of RECQL protein (PMID 34896426)
- [the compound co-treated with decamethrin co-treated with fenvalerate co-treated with cyhalothrin co-treated with Allethrins] results in decreased expression of REXO5 protein (PMID 34896426)
- [Allethrins co-treated with cyhalothrin co-treated with the compound co-treated with decamethrin co-treated with fenvalerate] results in decreased expression of RHOX5 mRNA (PMID 33051911)
- [the compound co-treated with decamethrin co-treated with fenvalerate co-treated with cyhalothrin co-treated with Allethrins] affects the expression of RHOX5 mRNA (PMID 34896426)
- [the compound co-treated with decamethrin co-treated with fenvalerate co-treated with cyhalothrin co-treated with Allethrins] results in increased expression of RHOX5 mRNA (PMID 33396045)
- [the compound co-treated with decamethrin co-treated with fenvalerate co-treated with cyhalothrin co-treated with Allethrins] results in decreased expression of RIMBP2 protein (PMID 34896426)
- [the compound co-treated with decamethrin co-treated with fenvalerate co-treated with cyhalothrin co-treated with Allethrins] results in decreased expression of RIPOR2 protein (PMID 34896426)
- [the compound co-treated with decamethrin co-treated with fenvalerate co-treated with cyhalothrin co-treated with Allethrins] results in decreased expression of RNF157 protein (PMID 34896426)
- [the compound co-treated with decamethrin co-treated with fenvalerate co-treated with cyhalothrin co-treated with Allethrins] results in decreased expression of RNF2 protein (PMID 34896426)
- [the compound co-treated with decamethrin co-treated with fenvalerate co-treated with cyhalothrin co-treated with Allethrins] results in decreased expression of RNF8 protein (PMID 34896426)
- [the compound co-treated with decamethrin co-treated with fenvalerate co-treated with cyhalothrin co-treated with Allethrins] results in decreased expression of RTEL1 protein (PMID 34896426)
- [the compound co-treated with decamethrin co-treated with fenvalerate co-treated with cyhalothrin co-treated with Allethrins] results in decreased expression of SART1 protein (PMID 34896426)
- [Allethrins co-treated with cyhalothrin co-treated with the compound co-treated with decamethrin co-treated with fenvalerate] results in decreased expression of SCARB1 mRNA (PMID 33051911)
- [the compound co-treated with decamethrin co-treated with fenvalerate co-treated with cyhalothrin co-treated with Allethrins] affects the expression of SCARB1 mRNA (PMID 34896426)
- [the compound co-treated with decamethrin co-treated with fenvalerate co-treated with cyhalothrin co-treated with Allethrins] results in increased expression of SCARB1 mRNA (PMID 33396045)

Compound: cypermethrin (MeSH C017160)
